Biological process crosstalk among CMTgset-enriched biological processes
Identification of Candidate Genes Associated with Charcot-Marie-Tooth Disease by Network and Pathway Analysis. Min Zhong, et al. Biomed Res Int. 2020;2020:1353516. PMC7532371, Figure 4

Biological process crosstalk among CMTgset-enriched biological processes. Nodes represent biological processes, and edges represent crosstalk between biological processes. Edge-width corresponds to the score of specific biological process pair. Larger edge-width indicates higher score. (a) Represents one correlative module. (b) Represents two separate modules.

Candidate Homo sapiens genes, from OCR of the figure and alias matching: AN, PROC, DES
